iCN900: Secondary transporters
Organism: Clostridioides difficile 630
39 reactions and 39 genes.

reaction | equation | compartment | EC | gene rule | PMID
D mannose transport in via proton symport | H+ [extracellular space] + D-Mannose [extracellular space] → H+ [cytosol] + D-Mannose [cytosol] | several | - | CD630_25490 | -
GLCAt2 | Alpha D-glucose [extracellular space] + H+ [extracellular space] → Alpha D-glucose [cytosol] + H+ [cytosol] | several | - | CD630_25490 | -
Uridine transport in via proton symport | H+ [extracellular space] + Uridine [extracellular space] → H+ [cytosol] + Uridine [cytosol] | several | - | - | -
Uracil transport in via proton symport | H+ [extracellular space] + Uracil [extracellular space] → H+ [cytosol] + Uracil [cytosol] | several | - | uraA or CD630_31800 | -
Sodium proton antiporter  HNA is 11 | H+ [extracellular space] + Sodium [cytosol] ⇌ H+ [cytosol] + Sodium [extracellular space] | several | - | CD630_04490 or CD630_16550 or CD630_27340 or CD630_21020 or CD630_26691 | -
CAt6 | Calcium [extracellular space] + Sodium [cytosol] → Calcium [cytosol] + Sodium [extracellular space] | several | - | CD630_07600 | -
D-xylose transport in via proton symport | H+ [extracellular space] + D-Xylose [extracellular space] → H+ [cytosol] + D-Xylose [cytosol] | several | - | CD630_25490 | -
Acetate reversible transport via proton symport | Acetate [extracellular space] + H+ [extracellular space] ⇌ Acetate [cytosol] + H+ [cytosol] | several | - | - | -
D-gluconate transport via proton symport, reversible | D-Gluconate [extracellular space] + H+ [extracellular space] → D-Gluconate [cytosol] + H+ [cytosol] | several | - | CD630_28120 or CD630_17370 | -
Major Facilitator(MFS) TCDB:2.A.1.14.6 | Sodium [extracellular space] + Phosphate [extracellular space] → Sodium [cytosol] + Phosphate [cytosol] | several | - | CD630_32860 or CD630_17290 | -
Deoxyadenosine transport in via proton symport | Deoxyadenosine [extracellular space] + H+ [extracellular space] → Deoxyadenosine [cytosol] + H+ [cytosol] | several | - | - | -
Deoxycytidine transport in via proton symport | Deoxycytidine [extracellular space] + H+ [extracellular space] → Deoxycytidine [cytosol] + H+ [cytosol] | several | - | - | -
CELBt2 | Cellobiose [extracellular space] + H+ [extracellular space] → Cellobiose [cytosol] + H+ [cytosol] | several | - | CD630_25490 | -
Thymidine transport in via proton symport | H+ [extracellular space] + Thymidine [extracellular space] → H+ [cytosol] + Thymidine [cytosol] | several | - | - | -
L lactate reversible transport via proton symport | H+ [extracellular space] + L-Lactate [extracellular space] → H+ [cytosol] + L-Lactate [cytosol] | several | - | - | -
MALt3r | H+ [cytosol] + L-Malate [extracellular space] → H+ [extracellular space] + L-Malate [cytosol] | several | - | CD630_21240 or CD630_31690 | -
Riboflavin transport in via proton symport | H+ [extracellular space] + Riboflavin [extracellular space] ⇌ H+ [cytosol] + Riboflavin [cytosol] | several | - | - | -
Hypoxanthine reversible transport via proton symport | H+ [extracellular space] + Hypoxanthine [extracellular space] → H+ [cytosol] + Hypoxanthine [cytosol] | several | - | - | -
2-dehydro-3-deoxy-D-gluconate transport via proton symport, reversible | 2-Dehydro-3-deoxy-D-gluconate [extracellular space] + H+ [extracellular space] → 2-Dehydro-3-deoxy-D-gluconate [cytosol] + H+ [cytosol] | several | - | kdgT2 or kdgT1 | -
NAt6 | H+ [extracellular space] + Sodium [extracellular space] → H+ [cytosol] + Sodium [cytosol] | several | - | CD630_35750 or CD630_22390 or CD630_22020 or CD630_06820 or cdu2 or CD630_36160 | -
D sorbitol transport in via proton symport | H+ [extracellular space] + D-Sorbitol [extracellular space] → H+ [cytosol] + D-Sorbitol [cytosol] | several | - | CD630_25490 | -
Maltose transport in via proton symport | H+ [extracellular space] + Maltose [extracellular space] → H+ [cytosol] + Maltose [cytosol] | several | - | CD630_25490 | -
Potassium reversible transport  via proton symport | H+ [extracellular space] + Potassium [extracellular space] → H+ [cytosol] + Potassium [cytosol] | several | - | CD630_06960 | -
Cytosine transport in via proton symport | Cytosine [extracellular space] + H+ [extracellular space] → Cytosine [cytosol] + H+ [cytosol] | several | - | CD630_27380 or CD630_17160 | -
Sucrose transport in via proton symport | H+ [extracellular space] + Sucrose [extracellular space] → H+ [cytosol] + Sucrose [cytosol] | several | - | CD630_25490 | -
Inosine transport in via proton symport | H+ [extracellular space] + Inosine [extracellular space] → H+ [cytosol] + Inosine [cytosol] | several | - | - | -
ABG4t2 | 4-aminobenzoate-glutamate [extracellular space] + H+ [extracellular space] → 4-aminobenzoate-glutamate [cytosol] + H+ [cytosol] | several | - | abgT or CD630_31000 | -
L-arabinose transport via proton symport | L-Arabinose [extracellular space] + H+ [extracellular space] → L-Arabinose [cytosol] + H+ [cytosol] | several | - | CD630_25490 | -
N-acetylneuraminate proton symport | N-Acetylneuraminate [extracellular space] + H+ [extracellular space] → N-Acetylneuraminate [cytosol] + H+ [cytosol] | several | - | CD630_25490 | -
Xanthine transport in via proton symport | H+ [extracellular space] + Xanthine [extracellular space] → H+ [cytosol] + Xanthine [cytosol] | several | - | pbuX or CD630_20910 or CD630_20900 | -
GALt2_3 | Beta D-Galactose [extracellular space] + H+ [extracellular space] → Beta D-Galactose [cytosol] + H+ [cytosol] | several | - | CD630_25490 | -
HMR 3951 | Sodium [extracellular space] + Sulfite [extracellular space] → Sodium [cytosol] + Sulfite [cytosol] | several | - | CD630_07980 or CD630_21090 | -
XANt3 | Uracil [extracellular space] + Xanthine [extracellular space] → Uracil [cytosol] + Xanthine [cytosol] | several | - | CD630_21070 | -
Alanine-Sodium symporter | L-Alanine [extracellular space] + Sodium [extracellular space] → L-Alanine [cytosol] + Sodium [cytosol] | several | - | CD630_16960 or CD630_22760 or CD630_24220 | -
Adenosine transport in via proton symport | Adenosine [extracellular space] + H+ [extracellular space] → Adenosine [cytosol] + H+ [cytosol] | several | - | - | -
D-glucose transport in via proton symport | D-Glucose [extracellular space] + H+ [extracellular space] → D-Glucose [cytosol] + H+ [cytosol] | several | - | - | -
Na+/glutamate symport | L-Glutamate [extracellular space] + Sodium [extracellular space] → L-Glutamate [cytosol] + Sodium [cytosol] | several | - | gltC or CD630_25410 | -
Chorismate transport inout via proton symport | Chorismate [extracellular space] + H+ [extracellular space] ⇌ Chorismate [cytosol] + H+ [cytosol] | several | - | - | -
Major Facilitator(MFS) TCDB:2.A.18.6.3 | L-Aspartate [extracellular space] + Sodium [extracellular space] → L-Aspartate [cytosol] + Sodium [cytosol] | several | - | CD630_25410 | -